Organism: Homo sapiens

Regulation collected from pathway and interaction resources:
SEC63 (Translocation protein SEC63 homolog) activates [this gene product] [HPRD, SIGNOR, SPIKE; PMID 10799540, 23287549, 16713569]
SEC61A1+SEC61A2+SEC61B+SEC61G complex activates [this gene product] [SIGNOR; PMID 33925740]
E2F4 (Transcription factor E2F4) regulates transcription of [this gene product] [HTRIdb; PMID 17531812]
ESR1 (Estrogen receptor) regulates transcription of [this gene product] [HTRIdb; PMID 18414489]
Binding partners, no direction known: CIC [HPRD, SPIKE; PMID 16713569]; GABARAP [ELM, HINT; PMID 32620754, 33961781, 37219487]

Intercellular roles and location: intracellular, transmembrane

Target: SEC62
Identifier: Q99442
Protein name: Translocation protein SEC62